Vorinostat (part 6 of 10)
Homo sapiens, Comparative Toxicogenomics Database, MeSH D000077337

- [NOG protein co-treated with Vorinostat co-treated with dorsomorphin co-treated with 4-(5-benzo(1,3)dioxol-5-yl-4-pyridin-2-yl-1H-imidazol-2-yl)benzamide] results in decreased expression of MFAP3L mRNA (PMID 27188386)
- [NOG protein co-treated with Vorinostat co-treated with dorsomorphin co-treated with 4-(5-benzo(1,3)dioxol-5-yl-4-pyridin-2-yl-1H-imidazol-2-yl)benzamide] results in increased expression of MGST1 mRNA (PMID 27188386)
- [NOG protein co-treated with Vorinostat co-treated with dorsomorphin co-treated with 4-(5-benzo(1,3)dioxol-5-yl-4-pyridin-2-yl-1H-imidazol-2-yl)benzamide] results in increased expression of MIA mRNA (PMID 27188386)
- [NOG protein co-treated with Vorinostat co-treated with dorsomorphin co-treated with 4-(5-benzo(1,3)dioxol-5-yl-4-pyridin-2-yl-1H-imidazol-2-yl)benzamide] results in decreased expression of MIAT mRNA (PMID 27188386)
- [NOG protein co-treated with Vorinostat co-treated with dorsomorphin co-treated with 4-(5-benzo(1,3)dioxol-5-yl-4-pyridin-2-yl-1H-imidazol-2-yl)benzamide] results in increased expression of MID1IP1 mRNA (PMID 27188386)
- [NOG protein co-treated with Vorinostat co-treated with dorsomorphin co-treated with 4-(5-benzo(1,3)dioxol-5-yl-4-pyridin-2-yl-1H-imidazol-2-yl)benzamide] results in increased expression of MIR30C2 mRNA (PMID 27188386)
- [NOG protein co-treated with Vorinostat co-treated with dorsomorphin co-treated with 4-(5-benzo(1,3)dioxol-5-yl-4-pyridin-2-yl-1H-imidazol-2-yl)benzamide] results in increased expression of MITF mRNA (PMID 27188386)
- [NOG protein co-treated with Vorinostat co-treated with dorsomorphin co-treated with 4-(5-benzo(1,3)dioxol-5-yl-4-pyridin-2-yl-1H-imidazol-2-yl)benzamide] results in decreased expression of MKI67 mRNA (PMID 27188386)
- [NOG protein co-treated with Vorinostat co-treated with dorsomorphin co-treated with 4-(5-benzo(1,3)dioxol-5-yl-4-pyridin-2-yl-1H-imidazol-2-yl)benzamide] results in increased expression of MMP14 mRNA (PMID 27188386)
- Vorinostat inhibits the reaction [Tetradecanoylphorbol Acetate results in increased expression of and results in increased secretion of MMP2 protein] (PMID 27163855)
- Vorinostat inhibits the reaction [Tetradecanoylphorbol Acetate results in increased expression of and results in increased secretion of MMP9 protein] (PMID 27163855)
- Vorinostat inhibits the reaction [TNF protein results in increased expression of MMP9 protein] (PMID 16377638)
- [NOG protein co-treated with Vorinostat co-treated with dorsomorphin co-treated with 4-(5-benzo(1,3)dioxol-5-yl-4-pyridin-2-yl-1H-imidazol-2-yl)benzamide] results in increased expression of MNS1 mRNA (PMID 27188386)
- [NOG protein co-treated with Vorinostat co-treated with dorsomorphin co-treated with 4-(5-benzo(1,3)dioxol-5-yl-4-pyridin-2-yl-1H-imidazol-2-yl)benzamide] results in increased expression of MPZ mRNA (PMID 27188386)
- [NOG protein co-treated with Vorinostat co-treated with dorsomorphin co-treated with 4-(5-benzo(1,3)dioxol-5-yl-4-pyridin-2-yl-1H-imidazol-2-yl)benzamide] results in increased expression of MSX1 mRNA (PMID 27188386)
- [NOG protein co-treated with Vorinostat co-treated with dorsomorphin co-treated with 4-(5-benzo(1,3)dioxol-5-yl-4-pyridin-2-yl-1H-imidazol-2-yl)benzamide] results in increased expression of MTHFD2L mRNA (PMID 27188386)
- [NOG protein co-treated with Vorinostat co-treated with dorsomorphin co-treated with 4-(5-benzo(1,3)dioxol-5-yl-4-pyridin-2-yl-1H-imidazol-2-yl)benzamide] results in decreased expression of MTM1 mRNA (PMID 27188386)
- Vorinostat results in decreased phosphorylation of and results in decreased activity of MTOR protein (PMID 17881280)
- [NOG protein co-treated with Vorinostat co-treated with dorsomorphin co-treated with 4-(5-benzo(1,3)dioxol-5-yl-4-pyridin-2-yl-1H-imidazol-2-yl)benzamide] results in increased expression of MUC15 mRNA (PMID 27188386)
- [NOG protein co-treated with Vorinostat co-treated with dorsomorphin co-treated with 4-(5-benzo(1,3)dioxol-5-yl-4-pyridin-2-yl-1H-imidazol-2-yl)benzamide] results in increased expression of MUSTN1 mRNA (PMID 27188386)
- [Decitabine co-treated with Vorinostat] affects the expression of MX1 mRNA (PMID 17330099)
- [NOG protein co-treated with Vorinostat co-treated with dorsomorphin co-treated with 4-(5-benzo(1,3)dioxol-5-yl-4-pyridin-2-yl-1H-imidazol-2-yl)benzamide] results in decreased expression of MYB mRNA (PMID 27188386)
- [17-(dimethylaminoethylamino)-17-demethoxygeldanamycin co-treated with Vorinostat] results in decreased expression of MYC protein (PMID 19440035)
- [Decitabine co-treated with Vorinostat] results in decreased expression of MYC protein (PMID 17417771)
- [NOG protein co-treated with Vorinostat co-treated with dorsomorphin co-treated with 4-(5-benzo(1,3)dioxol-5-yl-4-pyridin-2-yl-1H-imidazol-2-yl)benzamide] results in decreased expression of MYC mRNA (PMID 27188386)
- Vorinostat inhibits the reaction [TNF protein results in increased expression of MYC protein] (PMID 16377638)
- [NOG protein co-treated with Vorinostat co-treated with dorsomorphin co-treated with 4-(5-benzo(1,3)dioxol-5-yl-4-pyridin-2-yl-1H-imidazol-2-yl)benzamide] results in increased expression of MYCN mRNA (PMID 27188386)
- [NOG protein co-treated with Vorinostat co-treated with dorsomorphin co-treated with 4-(5-benzo(1,3)dioxol-5-yl-4-pyridin-2-yl-1H-imidazol-2-yl)benzamide] results in increased expression of MYF5 mRNA (PMID 27188386)
- [NOG protein co-treated with Vorinostat co-treated with dorsomorphin co-treated with 4-(5-benzo(1,3)dioxol-5-yl-4-pyridin-2-yl-1H-imidazol-2-yl)benzamide] results in increased expression of MYF6 mRNA (PMID 27188386)
- [NOG protein co-treated with Vorinostat co-treated with dorsomorphin co-treated with 4-(5-benzo(1,3)dioxol-5-yl-4-pyridin-2-yl-1H-imidazol-2-yl)benzamide] results in increased expression of MYO3B mRNA (PMID 27188386)
- [NOG protein co-treated with Vorinostat co-treated with dorsomorphin co-treated with 4-(5-benzo(1,3)dioxol-5-yl-4-pyridin-2-yl-1H-imidazol-2-yl)benzamide] results in increased expression of NABP1 mRNA (PMID 27188386)
- [NOG protein co-treated with Vorinostat co-treated with dorsomorphin co-treated with 4-(5-benzo(1,3)dioxol-5-yl-4-pyridin-2-yl-1H-imidazol-2-yl)benzamide] results in increased expression of NANOG mRNA (PMID 27188386)
- [NOG protein co-treated with Vorinostat co-treated with dorsomorphin co-treated with 4-(5-benzo(1,3)dioxol-5-yl-4-pyridin-2-yl-1H-imidazol-2-yl)benzamide] results in increased expression of NANS mRNA (PMID 27188386)
- [NOG protein co-treated with Vorinostat co-treated with dorsomorphin co-treated with 4-(5-benzo(1,3)dioxol-5-yl-4-pyridin-2-yl-1H-imidazol-2-yl)benzamide] results in increased expression of NAP1L5 mRNA (PMID 27188386)
- [NOG protein co-treated with Vorinostat co-treated with dorsomorphin co-treated with 4-(5-benzo(1,3)dioxol-5-yl-4-pyridin-2-yl-1H-imidazol-2-yl)benzamide] results in increased expression of NAPG mRNA (PMID 27188386)
- [NOG protein co-treated with Vorinostat co-treated with dorsomorphin co-treated with 4-(5-benzo(1,3)dioxol-5-yl-4-pyridin-2-yl-1H-imidazol-2-yl)benzamide] results in decreased expression of NAV1 mRNA (PMID 27188386)
- [NOG protein co-treated with Vorinostat co-treated with dorsomorphin co-treated with 4-(5-benzo(1,3)dioxol-5-yl-4-pyridin-2-yl-1H-imidazol-2-yl)benzamide] results in increased expression of NAV3 mRNA (PMID 27188386)
- [NOG protein co-treated with Vorinostat co-treated with dorsomorphin co-treated with 4-(5-benzo(1,3)dioxol-5-yl-4-pyridin-2-yl-1H-imidazol-2-yl)benzamide] results in decreased expression of NDNF mRNA (PMID 27188386)
- [NOG protein co-treated with Vorinostat co-treated with dorsomorphin co-treated with 4-(5-benzo(1,3)dioxol-5-yl-4-pyridin-2-yl-1H-imidazol-2-yl)benzamide] results in increased expression of NEBL mRNA (PMID 27188386)
- [NOG protein co-treated with Vorinostat co-treated with dorsomorphin co-treated with 4-(5-benzo(1,3)dioxol-5-yl-4-pyridin-2-yl-1H-imidazol-2-yl)benzamide] results in decreased expression of NEIL1 mRNA (PMID 27188386)
- [NOG protein co-treated with Vorinostat co-treated with dorsomorphin co-treated with 4-(5-benzo(1,3)dioxol-5-yl-4-pyridin-2-yl-1H-imidazol-2-yl)benzamide] results in decreased expression of NELL2 mRNA (PMID 27188386)
- [NOG protein co-treated with Vorinostat co-treated with dorsomorphin co-treated with 4-(5-benzo(1,3)dioxol-5-yl-4-pyridin-2-yl-1H-imidazol-2-yl)benzamide] results in decreased expression of NES mRNA (PMID 27188386)
- [NOG protein co-treated with Vorinostat co-treated with dorsomorphin co-treated with 4-(5-benzo(1,3)dioxol-5-yl-4-pyridin-2-yl-1H-imidazol-2-yl)benzamide] results in decreased expression of NEURL1B mRNA (PMID 27188386)
- [Bortezomib co-treated with Vorinostat] results in decreased activity of [NFKB1 protein binds to RELA protein] (PMID 12893773)
- [Vorinostat co-treated with TNFSF10 protein] results in decreased activity of NFKB1 protein (PMID 19643600)
- Vorinostat results in decreased activity of [NFKB1 protein binds to RELA protein] (PMID 12893773)
- TNFSF10 protein promotes the reaction [Vorinostat results in decreased phosphorylation of NFKBIA protein] (PMID 19509267)
- Vorinostat inhibits the reaction [TNF protein results in increased degradation of NFKBIA protein] (PMID 16377638)
- Vorinostat inhibits the reaction [TNF protein results in increased phosphorylation of NFKBIA protein] (PMID 16377638)
- Vorinostat inhibits the reaction [TNF protein results in increased ubiquitination of NFKBIA protein] (PMID 16377638)
- Vorinostat results in increased cleavage of and results in increased activity of NFKBIA protein (PMID 17681667)
- [NOG protein co-treated with Vorinostat co-treated with dorsomorphin co-treated with 4-(5-benzo(1,3)dioxol-5-yl-4-pyridin-2-yl-1H-imidazol-2-yl)benzamide] results in decreased expression of NFX1 mRNA (PMID 27188386)
- [NOG protein co-treated with Vorinostat co-treated with dorsomorphin co-treated with 4-(5-benzo(1,3)dioxol-5-yl-4-pyridin-2-yl-1H-imidazol-2-yl)benzamide] results in increased expression of NGFR mRNA (PMID 27188386)
- [NOG protein co-treated with Vorinostat co-treated with dorsomorphin co-treated with 4-(5-benzo(1,3)dioxol-5-yl-4-pyridin-2-yl-1H-imidazol-2-yl)benzamide] results in decreased expression of NIN mRNA (PMID 27188386)
- [NOG protein co-treated with Vorinostat co-treated with dorsomorphin co-treated with 4-(5-benzo(1,3)dioxol-5-yl-4-pyridin-2-yl-1H-imidazol-2-yl)benzamide] results in increased expression of NIP7 mRNA (PMID 27188386)
- [NOG protein co-treated with Vorinostat co-treated with dorsomorphin co-treated with 4-(5-benzo(1,3)dioxol-5-yl-4-pyridin-2-yl-1H-imidazol-2-yl)benzamide] results in decreased expression of NKAIN4 mRNA (PMID 27188386)
- [NOG protein co-treated with Vorinostat co-treated with dorsomorphin co-treated with 4-(5-benzo(1,3)dioxol-5-yl-4-pyridin-2-yl-1H-imidazol-2-yl)benzamide] results in increased expression of NKD1 mRNA (PMID 27188386)
- [NOG protein co-treated with Vorinostat co-treated with dorsomorphin co-treated with 4-(5-benzo(1,3)dioxol-5-yl-4-pyridin-2-yl-1H-imidazol-2-yl)benzamide] results in increased expression of NME8 mRNA (PMID 27188386)
- [NOG protein co-treated with Vorinostat co-treated with dorsomorphin co-treated with 4-(5-benzo(1,3)dioxol-5-yl-4-pyridin-2-yl-1H-imidazol-2-yl)benzamide] results in increased expression of NMI mRNA (PMID 27188386)
- [NOG protein co-treated with Vorinostat co-treated with dorsomorphin co-treated with 4-(5-benzo(1,3)dioxol-5-yl-4-pyridin-2-yl-1H-imidazol-2-yl)benzamide] results in increased expression of NMNAT2 mRNA (PMID 27188386)
- [NOG protein co-treated with Vorinostat co-treated with dorsomorphin co-treated with 4-(5-benzo(1,3)dioxol-5-yl-4-pyridin-2-yl-1H-imidazol-2-yl)benzamide] results in decreased expression of NR2E1 mRNA (PMID 27188386)
- [NOG protein co-treated with Vorinostat co-treated with dorsomorphin co-treated with 4-(5-benzo(1,3)dioxol-5-yl-4-pyridin-2-yl-1H-imidazol-2-yl)benzamide] results in decreased expression of NRG1 mRNA (PMID 27188386)
- [NOG protein co-treated with Vorinostat co-treated with dorsomorphin co-treated with 4-(5-benzo(1,3)dioxol-5-yl-4-pyridin-2-yl-1H-imidazol-2-yl)benzamide] results in decreased expression of NRXN3 mRNA (PMID 27188386)
- [NOG protein co-treated with Vorinostat co-treated with dorsomorphin co-treated with 4-(5-benzo(1,3)dioxol-5-yl-4-pyridin-2-yl-1H-imidazol-2-yl)benzamide] results in decreased expression of NSD2 mRNA (PMID 27188386)
- [NOG protein co-treated with Vorinostat co-treated with dorsomorphin co-treated with 4-(5-benzo(1,3)dioxol-5-yl-4-pyridin-2-yl-1H-imidazol-2-yl)benzamide] results in decreased expression of OPRK1 mRNA (PMID 27188386)
- [NOG protein co-treated with Vorinostat co-treated with dorsomorphin co-treated with 4-(5-benzo(1,3)dioxol-5-yl-4-pyridin-2-yl-1H-imidazol-2-yl)benzamide] results in decreased expression of OTUB2 mRNA (PMID 27188386)
- [NOG protein co-treated with Vorinostat co-treated with dorsomorphin co-treated with 4-(5-benzo(1,3)dioxol-5-yl-4-pyridin-2-yl-1H-imidazol-2-yl)benzamide] results in decreased expression of PARD3B mRNA (PMID 27188386)
- [NOG protein co-treated with Vorinostat co-treated with dorsomorphin co-treated with 4-(5-benzo(1,3)dioxol-5-yl-4-pyridin-2-yl-1H-imidazol-2-yl)benzamide] results in decreased expression of PDE10A mRNA (PMID 27188386)
- [NOG protein co-treated with Vorinostat co-treated with dorsomorphin co-treated with 4-(5-benzo(1,3)dioxol-5-yl-4-pyridin-2-yl-1H-imidazol-2-yl)benzamide] results in decreased expression of PDE7A mRNA (PMID 27188386)
- [NOG protein co-treated with Vorinostat co-treated with dorsomorphin co-treated with 4-(5-benzo(1,3)dioxol-5-yl-4-pyridin-2-yl-1H-imidazol-2-yl)benzamide] results in decreased expression of PER3 mRNA (PMID 27188386)
- [NOG protein co-treated with Vorinostat co-treated with dorsomorphin co-treated with 4-(5-benzo(1,3)dioxol-5-yl-4-pyridin-2-yl-1H-imidazol-2-yl)benzamide] results in decreased expression of PIP4K2A mRNA (PMID 27188386)
- [NOG protein co-treated with Vorinostat co-treated with dorsomorphin co-treated with 4-(5-benzo(1,3)dioxol-5-yl-4-pyridin-2-yl-1H-imidazol-2-yl)benzamide] results in decreased expression of PLXNC1 mRNA (PMID 27188386)
- [NOG protein co-treated with Vorinostat co-treated with dorsomorphin co-treated with 4-(5-benzo(1,3)dioxol-5-yl-4-pyridin-2-yl-1H-imidazol-2-yl)benzamide] results in decreased expression of PON1 mRNA (PMID 27188386)
- [NOG protein co-treated with Vorinostat co-treated with dorsomorphin co-treated with 4-(5-benzo(1,3)dioxol-5-yl-4-pyridin-2-yl-1H-imidazol-2-yl)benzamide] results in decreased expression of POU3F1 mRNA (PMID 27188386)
- [NOG protein co-treated with Vorinostat co-treated with dorsomorphin co-treated with 4-(5-benzo(1,3)dioxol-5-yl-4-pyridin-2-yl-1H-imidazol-2-yl)benzamide] results in decreased expression of PRDM16-DT mRNA (PMID 27188386)
- [NOG protein co-treated with Vorinostat co-treated with dorsomorphin co-treated with 4-(5-benzo(1,3)dioxol-5-yl-4-pyridin-2-yl-1H-imidazol-2-yl)benzamide] results in decreased expression of PRDM16 mRNA (PMID 27188386)
- [NOG protein co-treated with Vorinostat co-treated with dorsomorphin co-treated with 4-(5-benzo(1,3)dioxol-5-yl-4-pyridin-2-yl-1H-imidazol-2-yl)benzamide] results in decreased expression of PRICKLE1 mRNA (PMID 27188386)
- [NOG protein co-treated with Vorinostat co-treated with dorsomorphin co-treated with 4-(5-benzo(1,3)dioxol-5-yl-4-pyridin-2-yl-1H-imidazol-2-yl)benzamide] results in decreased expression of PROK2 mRNA (PMID 27188386)
- [NOG protein co-treated with Vorinostat co-treated with dorsomorphin co-treated with 4-(5-benzo(1,3)dioxol-5-yl-4-pyridin-2-yl-1H-imidazol-2-yl)benzamide] results in decreased expression of PRR5L mRNA (PMID 27188386)
- [NOG protein co-treated with Vorinostat co-treated with dorsomorphin co-treated with 4-(5-benzo(1,3)dioxol-5-yl-4-pyridin-2-yl-1H-imidazol-2-yl)benzamide] results in decreased expression of PRSS23 mRNA (PMID 27188386)
- [NOG protein co-treated with Vorinostat co-treated with dorsomorphin co-treated with 4-(5-benzo(1,3)dioxol-5-yl-4-pyridin-2-yl-1H-imidazol-2-yl)benzamide] results in decreased expression of PSAT1 mRNA (PMID 27188386)
- [NOG protein co-treated with Vorinostat co-treated with dorsomorphin co-treated with 4-(5-benzo(1,3)dioxol-5-yl-4-pyridin-2-yl-1H-imidazol-2-yl)benzamide] results in decreased expression of PTCH1 mRNA (PMID 27188386)
- [NOG protein co-treated with Vorinostat co-treated with dorsomorphin co-treated with 4-(5-benzo(1,3)dioxol-5-yl-4-pyridin-2-yl-1H-imidazol-2-yl)benzamide] results in decreased expression of PTGS1 mRNA (PMID 27188386)
- [NOG protein co-treated with Vorinostat co-treated with dorsomorphin co-treated with 4-(5-benzo(1,3)dioxol-5-yl-4-pyridin-2-yl-1H-imidazol-2-yl)benzamide] results in decreased expression of PTPN5 mRNA (PMID 27188386)
- [NOG protein co-treated with Vorinostat co-treated with dorsomorphin co-treated with 4-(5-benzo(1,3)dioxol-5-yl-4-pyridin-2-yl-1H-imidazol-2-yl)benzamide] results in decreased expression of PTPRN2 mRNA (PMID 27188386)
- [NOG protein co-treated with Vorinostat co-treated with dorsomorphin co-treated with 4-(5-benzo(1,3)dioxol-5-yl-4-pyridin-2-yl-1H-imidazol-2-yl)benzamide] results in decreased expression of PXK mRNA (PMID 27188386)
- [NOG protein co-treated with Vorinostat co-treated with dorsomorphin co-treated with 4-(5-benzo(1,3)dioxol-5-yl-4-pyridin-2-yl-1H-imidazol-2-yl)benzamide] results in decreased expression of PYROXD2 mRNA (PMID 27188386)
- [NOG protein co-treated with Vorinostat co-treated with dorsomorphin co-treated with 4-(5-benzo(1,3)dioxol-5-yl-4-pyridin-2-yl-1H-imidazol-2-yl)benzamide] results in decreased expression of RALB mRNA (PMID 27188386)
- [NOG protein co-treated with Vorinostat co-treated with dorsomorphin co-treated with 4-(5-benzo(1,3)dioxol-5-yl-4-pyridin-2-yl-1H-imidazol-2-yl)benzamide] results in decreased expression of RASA2 mRNA (PMID 27188386)
- [NOG protein co-treated with Vorinostat co-treated with dorsomorphin co-treated with 4-(5-benzo(1,3)dioxol-5-yl-4-pyridin-2-yl-1H-imidazol-2-yl)benzamide] results in decreased expression of RASSF10 mRNA (PMID 27188386)
- [NOG protein co-treated with Vorinostat co-treated with dorsomorphin co-treated with 4-(5-benzo(1,3)dioxol-5-yl-4-pyridin-2-yl-1H-imidazol-2-yl)benzamide] results in decreased expression of RAX mRNA (PMID 27188386)
- [NOG protein co-treated with Vorinostat co-treated with dorsomorphin co-treated with 4-(5-benzo(1,3)dioxol-5-yl-4-pyridin-2-yl-1H-imidazol-2-yl)benzamide] results in decreased expression of RBM47 mRNA (PMID 27188386)
- [NOG protein co-treated with Vorinostat co-treated with dorsomorphin co-treated with 4-(5-benzo(1,3)dioxol-5-yl-4-pyridin-2-yl-1H-imidazol-2-yl)benzamide] results in decreased expression of RFPL2 mRNA (PMID 27188386)
- [NOG protein co-treated with Vorinostat co-treated with dorsomorphin co-treated with 4-(5-benzo(1,3)dioxol-5-yl-4-pyridin-2-yl-1H-imidazol-2-yl)benzamide] results in decreased expression of RFPL3 mRNA (PMID 27188386)
- [NOG protein co-treated with Vorinostat co-treated with dorsomorphin co-treated with 4-(5-benzo(1,3)dioxol-5-yl-4-pyridin-2-yl-1H-imidazol-2-yl)benzamide] results in decreased expression of RGMA mRNA (PMID 27188386)
- [NOG protein co-treated with Vorinostat co-treated with dorsomorphin co-treated with 4-(5-benzo(1,3)dioxol-5-yl-4-pyridin-2-yl-1H-imidazol-2-yl)benzamide] results in decreased expression of RIBC1 mRNA (PMID 27188386)
- [NOG protein co-treated with Vorinostat co-treated with dorsomorphin co-treated with 4-(5-benzo(1,3)dioxol-5-yl-4-pyridin-2-yl-1H-imidazol-2-yl)benzamide] results in decreased expression of RNF130 mRNA (PMID 27188386)
- [NOG protein co-treated with Vorinostat co-treated with dorsomorphin co-treated with 4-(5-benzo(1,3)dioxol-5-yl-4-pyridin-2-yl-1H-imidazol-2-yl)benzamide] results in decreased expression of RTN1 mRNA (PMID 27188386)
- [NOG protein co-treated with Vorinostat co-treated with dorsomorphin co-treated with 4-(5-benzo(1,3)dioxol-5-yl-4-pyridin-2-yl-1H-imidazol-2-yl)benzamide] results in decreased expression of RYR3 mRNA (PMID 27188386)
- [NOG protein co-treated with Vorinostat co-treated with dorsomorphin co-treated with 4-(5-benzo(1,3)dioxol-5-yl-4-pyridin-2-yl-1H-imidazol-2-yl)benzamide] results in decreased expression of SALL2 mRNA (PMID 27188386)
- [NOG protein co-treated with Vorinostat co-treated with dorsomorphin co-treated with 4-(5-benzo(1,3)dioxol-5-yl-4-pyridin-2-yl-1H-imidazol-2-yl)benzamide] results in decreased expression of SALL3 mRNA (PMID 27188386)
- [NOG protein co-treated with Vorinostat co-treated with dorsomorphin co-treated with 4-(5-benzo(1,3)dioxol-5-yl-4-pyridin-2-yl-1H-imidazol-2-yl)benzamide] results in decreased expression of SALL4 mRNA (PMID 27188386)
- [NOG protein co-treated with Vorinostat co-treated with dorsomorphin co-treated with 4-(5-benzo(1,3)dioxol-5-yl-4-pyridin-2-yl-1H-imidazol-2-yl)benzamide] results in decreased expression of SCUBE3 mRNA (PMID 27188386)
- [NOG protein co-treated with Vorinostat co-treated with dorsomorphin co-treated with 4-(5-benzo(1,3)dioxol-5-yl-4-pyridin-2-yl-1H-imidazol-2-yl)benzamide] results in decreased expression of SEL1L3 mRNA (PMID 27188386)
- [NOG protein co-treated with Vorinostat co-treated with dorsomorphin co-treated with 4-(5-benzo(1,3)dioxol-5-yl-4-pyridin-2-yl-1H-imidazol-2-yl)benzamide] results in decreased expression of SEMA4D mRNA (PMID 27188386)
- [NOG protein co-treated with Vorinostat co-treated with dorsomorphin co-treated with 4-(5-benzo(1,3)dioxol-5-yl-4-pyridin-2-yl-1H-imidazol-2-yl)benzamide] results in decreased expression of SFRP1 mRNA (PMID 27188386)
- [NOG protein co-treated with Vorinostat co-treated with dorsomorphin co-treated with 4-(5-benzo(1,3)dioxol-5-yl-4-pyridin-2-yl-1H-imidazol-2-yl)benzamide] results in decreased expression of SHISAL1 mRNA (PMID 27188386)
- [NOG protein co-treated with Vorinostat co-treated with dorsomorphin co-treated with 4-(5-benzo(1,3)dioxol-5-yl-4-pyridin-2-yl-1H-imidazol-2-yl)benzamide] results in decreased expression of SIX3 mRNA (PMID 27188386)
- [NOG protein co-treated with Vorinostat co-treated with dorsomorphin co-treated with 4-(5-benzo(1,3)dioxol-5-yl-4-pyridin-2-yl-1H-imidazol-2-yl)benzamide] results in decreased expression of SLC16A8 mRNA (PMID 27188386)
- [NOG protein co-treated with Vorinostat co-treated with dorsomorphin co-treated with 4-(5-benzo(1,3)dioxol-5-yl-4-pyridin-2-yl-1H-imidazol-2-yl)benzamide] results in decreased expression of SLC27A2 mRNA (PMID 27188386)
- [NOG protein co-treated with Vorinostat co-treated with dorsomorphin co-treated with 4-(5-benzo(1,3)dioxol-5-yl-4-pyridin-2-yl-1H-imidazol-2-yl)benzamide] results in decreased expression of SLC2A12 mRNA (PMID 27188386)
- [NOG protein co-treated with Vorinostat co-treated with dorsomorphin co-treated with 4-(5-benzo(1,3)dioxol-5-yl-4-pyridin-2-yl-1H-imidazol-2-yl)benzamide] results in decreased expression of SLC6A8 mRNA (PMID 27188386)
- [NOG protein co-treated with Vorinostat co-treated with dorsomorphin co-treated with 4-(5-benzo(1,3)dioxol-5-yl-4-pyridin-2-yl-1H-imidazol-2-yl)benzamide] results in decreased expression of SLC7A3 mRNA (PMID 27188386)
- [NOG protein co-treated with Vorinostat co-treated with dorsomorphin co-treated with 4-(5-benzo(1,3)dioxol-5-yl-4-pyridin-2-yl-1H-imidazol-2-yl)benzamide] results in decreased expression of SMAD2 mRNA (PMID 27188386)
- [NOG protein co-treated with Vorinostat co-treated with dorsomorphin co-treated with 4-(5-benzo(1,3)dioxol-5-yl-4-pyridin-2-yl-1H-imidazol-2-yl)benzamide] results in decreased expression of SMOC1 mRNA (PMID 27188386)
- [NOG protein co-treated with Vorinostat co-treated with dorsomorphin co-treated with 4-(5-benzo(1,3)dioxol-5-yl-4-pyridin-2-yl-1H-imidazol-2-yl)benzamide] results in decreased expression of SNX25 mRNA (PMID 27188386)
- [NOG protein co-treated with Vorinostat co-treated with dorsomorphin co-treated with 4-(5-benzo(1,3)dioxol-5-yl-4-pyridin-2-yl-1H-imidazol-2-yl)benzamide] results in decreased expression of SOCS3 mRNA (PMID 27188386)
- [NOG protein co-treated with Vorinostat co-treated with dorsomorphin co-treated with 4-(5-benzo(1,3)dioxol-5-yl-4-pyridin-2-yl-1H-imidazol-2-yl)benzamide] results in decreased expression of SORCS2 mRNA (PMID 27188386)
- [NOG protein co-treated with Vorinostat co-treated with dorsomorphin co-treated with 4-(5-benzo(1,3)dioxol-5-yl-4-pyridin-2-yl-1H-imidazol-2-yl)benzamide] results in decreased expression of SORL1 mRNA (PMID 27188386)
- [NOG protein co-treated with Vorinostat co-treated with dorsomorphin co-treated with 4-(5-benzo(1,3)dioxol-5-yl-4-pyridin-2-yl-1H-imidazol-2-yl)benzamide] results in decreased expression of SOX1 mRNA (PMID 27188386)
- [NOG protein co-treated with Vorinostat co-treated with dorsomorphin co-treated with 4-(5-benzo(1,3)dioxol-5-yl-4-pyridin-2-yl-1H-imidazol-2-yl)benzamide] results in decreased expression of SOX2 mRNA (PMID 27188386)
- [NOG protein co-treated with Vorinostat co-treated with dorsomorphin co-treated with 4-(5-benzo(1,3)dioxol-5-yl-4-pyridin-2-yl-1H-imidazol-2-yl)benzamide] results in decreased expression of SOX2-OT mRNA (PMID 27188386)
- [NOG protein co-treated with Vorinostat co-treated with dorsomorphin co-treated with 4-(5-benzo(1,3)dioxol-5-yl-4-pyridin-2-yl-1H-imidazol-2-yl)benzamide] results in decreased expression of SOX6 mRNA (PMID 27188386)
- [NOG protein co-treated with Vorinostat co-treated with dorsomorphin co-treated with 4-(5-benzo(1,3)dioxol-5-yl-4-pyridin-2-yl-1H-imidazol-2-yl)benzamide] results in decreased expression of SPMIP5 mRNA (PMID 27188386)
- [NOG protein co-treated with Vorinostat co-treated with dorsomorphin co-treated with 4-(5-benzo(1,3)dioxol-5-yl-4-pyridin-2-yl-1H-imidazol-2-yl)benzamide] results in decreased expression of SPRY1 mRNA (PMID 27188386)
- [NOG protein co-treated with Vorinostat co-treated with dorsomorphin co-treated with 4-(5-benzo(1,3)dioxol-5-yl-4-pyridin-2-yl-1H-imidazol-2-yl)benzamide] results in decreased expression of STAT5B mRNA (PMID 27188386)
- [NOG protein co-treated with Vorinostat co-treated with dorsomorphin co-treated with 4-(5-benzo(1,3)dioxol-5-yl-4-pyridin-2-yl-1H-imidazol-2-yl)benzamide] results in decreased expression of STC2 mRNA (PMID 27188386)
- [NOG protein co-treated with Vorinostat co-treated with dorsomorphin co-treated with 4-(5-benzo(1,3)dioxol-5-yl-4-pyridin-2-yl-1H-imidazol-2-yl)benzamide] results in decreased expression of STK32A mRNA (PMID 27188386)
- [NOG protein co-treated with Vorinostat co-treated with dorsomorphin co-treated with 4-(5-benzo(1,3)dioxol-5-yl-4-pyridin-2-yl-1H-imidazol-2-yl)benzamide] results in decreased expression of STK38 mRNA (PMID 27188386)
- [NOG protein co-treated with Vorinostat co-treated with dorsomorphin co-treated with 4-(5-benzo(1,3)dioxol-5-yl-4-pyridin-2-yl-1H-imidazol-2-yl)benzamide] results in decreased expression of SUSD6 mRNA (PMID 27188386)
- [NOG protein co-treated with Vorinostat co-treated with dorsomorphin co-treated with 4-(5-benzo(1,3)dioxol-5-yl-4-pyridin-2-yl-1H-imidazol-2-yl)benzamide] results in decreased expression of TBC1D30 mRNA (PMID 27188386)
- [NOG protein co-treated with Vorinostat co-treated with dorsomorphin co-treated with 4-(5-benzo(1,3)dioxol-5-yl-4-pyridin-2-yl-1H-imidazol-2-yl)benzamide] results in decreased expression of TBL1X mRNA (PMID 27188386)
- [NOG protein co-treated with Vorinostat co-treated with dorsomorphin co-treated with 4-(5-benzo(1,3)dioxol-5-yl-4-pyridin-2-yl-1H-imidazol-2-yl)benzamide] results in decreased expression of TESMIN mRNA (PMID 27188386)
- [NOG protein co-treated with Vorinostat co-treated with dorsomorphin co-treated with 4-(5-benzo(1,3)dioxol-5-yl-4-pyridin-2-yl-1H-imidazol-2-yl)benzamide] results in decreased expression of TIMP3 mRNA (PMID 27188386)
- [NOG protein co-treated with Vorinostat co-treated with dorsomorphin co-treated with 4-(5-benzo(1,3)dioxol-5-yl-4-pyridin-2-yl-1H-imidazol-2-yl)benzamide] results in decreased expression of TJP1 mRNA (PMID 27188386)
